Methyl Green
Equus caballus, Comparative Toxicogenomics Database, MeSH D008739

Methyl Green results in decreased activity of protein:
- BCHE (PMID 18656440)
